Organism: Homo sapiens

Ligands in cell-cell communication lists:
(-)-Morphine: listed by MetaLinksDB; metabolite binding; score 382
2-Arachidonyl Glycerol ether: listed by MetaLinksDB; metabolite binding; score 280; score 294
Acetaldehyde: listed by MetaLinksDB; metabolite binding; score 322
Adenosine: listed by MetaLinksDB; metabolite binding; score 237
Alfentanil: listed by MetaLinksDB; metabolite binding; score 273
Amitriptyline: listed by MetaLinksDB; metabolite binding; score 286
Amoxapine: listed by MetaLinksDB; metabolite binding; score 214
Amphetamine: listed by MetaLinksDB; metabolite binding; score 275
Anandamide: listed by MetaLinksDB; metabolite binding; score 472
Carvedilol: listed by MetaLinksDB; metabolite binding; score 274
Chlorpromazine: listed by MetaLinksDB; metabolite binding; score 267
Ciprofloxacin: listed by MetaLinksDB; metabolite binding; score 282
Clenbuterol: listed by MetaLinksDB; metabolite binding; score 276
Cyclohexylamine: listed by MetaLinksDB; metabolite binding; score 307
D-Mannose: listed by MetaLinksDB; metabolite binding; score 322
Desipramine: listed by MetaLinksDB; metabolite binding; score 280
Dopamine: listed by MetaLinksDB; metabolite binding; score 435
Glycine: listed by MetaLinksDB; metabolite binding; score 283
Histamine: listed by MetaLinksDB; metabolite binding; score 374; metabolite activation
LysoPC(18:0/0:0): listed by MetaLinksDB; metabolite activation
MG(0:0/18:1(9Z)/0:0): listed by MetaLinksDB; metabolite activation
Norepinephrine: listed by MetaLinksDB; metabolite binding; score 249
Nortriptyline: listed by MetaLinksDB; metabolite binding; score 286
Oleoylethanolamide: listed by MetaLinksDB; metabolite activation
Oxymetazoline: listed by MetaLinksDB; metabolite binding; score 270
PA(16:0/16:0): listed by MetaLinksDB; metabolite binding; score 322
PE(16:0/16:0): listed by MetaLinksDB; metabolite binding; score 322
Palmitic acid: listed by MetaLinksDB; metabolite binding; score 467; metabolite activation
Palmitoylethanolamide: listed by MetaLinksDB; metabolite activation
Polyoxyethylene 40 monostearate: listed by MetaLinksDB; metabolite binding; score 287
Prazosin: listed by MetaLinksDB; metabolite binding; score 366
Prostaglandin E1: listed by MetaLinksDB; metabolite binding; score 271
Prostaglandin E2: listed by MetaLinksDB; metabolite binding; score 309
Retinal: listed by MetaLinksDB; metabolite binding; score 322
Serotonin: listed by MetaLinksDB; metabolite binding; score 393
Stearoylethanolamide: listed by MetaLinksDB; metabolite activation
TPH1 (Tryptophan 5-hydroxylase 1): listed by HPMR (via LIANA)
Tamsulosin: listed by MetaLinksDB; metabolite binding; score 325
Thioproperazine: listed by MetaLinksDB; metabolite binding; score 275
Thymidine: listed by MetaLinksDB; metabolite binding; score 205
Trazodone: listed by MetaLinksDB; metabolite binding; score 209
Trehalose: listed by MetaLinksDB; metabolite binding; score 322
Valsartan: listed by MetaLinksDB; metabolite binding; score 417; metabolite activation
beta-Ionone: listed by MetaLinksDB; metabolite binding; score 322

Receptor: GPR119
Protein name: Glucose-dependent insulinotropic receptor